Organism: Homo sapiens
EC: 1.14.11.7
Location: Endoplasmic reticulum
General function: Involved in iron ion binding
Specific function: Has prolyl 3-hydroxylase activity catalyzing the post-translational formation of 3-hydroxyproline in -Xaa-Pro-Gly-sequences in collagens, especially types IV and V (By similarity).

Reactions:
L-proline-[procollagen] + Oxoglutaric acid + Oxygen = trans-3-hydroxy-L-proline-[procollagen] + Succinic acid + CO(2) (experimental data)

Associated metabolites:
Fe2+; 3-Hydroxy-L-proline; Succinic acid (PMID 17139284, 17016423); L-Proline (PMID 17139284, 17016423); Ascorbic acid (PMID 17139284, 17016423); Oxoglutaric acid; Oxygen; Prolyl

Gene Ontology:
Biological process: extracellular matrix organization; negative regulation of cell proliferation
Cellular component: endoplasmic reticulum lumen
Function: binding; catalytic activity; metal ion binding; l-ascorbic acid binding; transition metal ion binding; vitamin binding; cation binding; oxidoreductase activity; iron ion binding; ion binding; oxidoreductase activity, acting on paired donors, with incorporation or reduction of molecular oxygen
Molecular function: procollagen-proline 3-dioxygenase activity; L-ascorbic acid binding; oxidoreductase activity, acting on single donors with incorporation of molecular oxygen, incorporation of two atoms of oxygen; iron ion binding
Process: oxidation reduction; metabolic process

References:
PMID 15489334, PMID 9074930, PMID 8723724, PMID 15063763

Protein: Prolyl 3-hydroxylase 3 (gene LEPREL2, UniProt Q8IVL6, HMDBP08683, locus 12q13); also called Leprecan-like protein 2, Protein B